Left side:
- (8Z,11Z,14Z)-eicosatrienoyl-CoA [(8Z,11Z,14Z)-icosatrienoyl-CoA(4−)]: CHEBI:74264; formula C41H64N7O17P3S, charge -4; SMILES CCCCC/C=C\C/C=C\C/C=C\CCCCCCC(=O)SCCNC(=O)CCNC(=O)[C@H](O)C(C)(C)COP(=O)([O-])OP(=O)([O-])OC[C@H]1O[C@@H](n2cnc3c(N)ncnc32)[C@H](O)[C@@H]1OP(=O)([O-])[O-]
- O2 [dioxygen]: CHEBI:15379; formula O2, charge 0; SMILES O=O
- 2 x Fe(II)-[cytochrome b5]: GENERIC:10438; reactive part Fe(2+) (CHEBI:29033)
- 2 x H(+) [hydron]: CHEBI:15378; formula H, charge 1; SMILES [H+]
Right side:
- (8Z,11Z,14Z,17Z)-eicosatetraenoyl-CoA [(8Z,11Z,14Z,17Z)-icosatetraenoyl-CoA(4−)]: CHEBI:74265; formula C41H62N7O17P3S, charge -4; SMILES CC/C=C\C/C=C\C/C=C\C/C=C\CCCCCCC(=O)SCCNC(=O)CCNC(=O)[C@H](O)C(C)(C)COP(=O)([O-])OP(=O)([O-])OC[C@H]1O[C@@H](n2cnc3c(N)ncnc32)[C@H](O)[C@@H]1OP(=O)([O-])[O-]
- 2 x Fe(III)-[cytochrome b5]: GENERIC:10439; reactive part Fe(3+) (CHEBI:29034)
- 2 x H2O [water]: CHEBI:15377; formula H2O, charge 0; SMILES O
Reaction SMILES (left to right): CCCCC/C=C\C/C=C\C/C=C\CCCCCCC(=O)SCCNC(=O)CCNC(=O)[C@H](O)C(C)(C)COP(=O)([O-])OP(=O)([O-])OC[C@H]1O[C@@H](N2C=NC3=C2N=CN=C3N)[C@H](O)[C@@H]1OP(=O)([O-])[O-].[Fe+2].[Fe+2].O=O.[H+].[H+]>>CC/C=C\C/C=C\C/C=C\C/C=C\CCCCCCC(=O)SCCNC(=O)CCNC(=O)[C@H](O)C(C)(C)COP(=O)([O-])OP(=O)([O-])OC[C@H]1O[C@@H](N2C=NC3=C2N=CN=C3N)[C@H](O)[C@@H]1OP(=O)([O-])[O-].[Fe+3].[Fe+3].[H]O[H].[H]O[H]
Status: approved, chemically balanced.

Enzymes curated in Swiss-Prot (1 proteins, 1 organisms):
- Caenorhabditis elegans: fat-1, Omega-3 fatty acid desaturase fat-1 (Q9NEQ0; physiological direction left-to-right; experimental; PMID:11972048, PMID:9037020)

Literature: PMID:9037020, PMID:11972048

These participants make up RHEA:36883: (8Z,11Z,14Z)-eicosatrienoyl-CoA + 2 Fe(II)-[cytochrome b5] + O2 + 2 H(+) = (8Z,11Z,14Z,17Z)-eicosatetraenoyl-CoA + 2 Fe(III)-[cytochrome b5] + 2 H2O
